Transient receptor potential cation channel subfamily V member 5 (TRPV5, UniProt Q9NQA5)

Organism: Homo sapiens

Function
Constitutively active calcium selective cation channel thought to be involved in Ca(2+) reabsorption in kidney and intestine. The channel is activated by low internal calcium level and the current exhibits an inward rectification. A Ca(2+)- dependent feedback regulation includes fast channel inactivation and slow current decay. Heteromeric assembly with TRPV6 seems to modify channel properties. TRPV5-TRPV6 heteromultimeric concatemers exhibit voltage-dependent gating

Transport
Calcium: Extracellular Space => Cytosol; transporter in Apical cell membrane